Pathway figure: Working model to summarize main study finding.Notes: Working model demonstrates that cisplatin induces autophagic response and activates autophagic flux, which serves a prosurvival role in protecting cisplatin-resistant lung cancer cells
Paper: Autophagy facilitates lung adenocarcinoma resistance to cisplatin treatment by activation of AMPK/mTOR signaling pathway. Tao Wu, et al. Drug Des Devel Ther. 2015;9:6421-6431. PMC4686226, F6
Possible Homo sapiens genes, matched automatically to the figure's text: PRKAA1, PRKAB2, PRKAG1, PRKAG3, PRKAG2, PRKAA2, MTOR, PRKAB1

Caption: Working model to summarize main study finding.Notes: Working model demonstrates that cisplatin induces autophagic response and activates autophagic flux, which serves a prosurvival role in protecting cisplatin-resistant lung cancer cells. Underlying mechanism of cisplatin-induced autophagy may relate to activation of AMPK/mTOR pathway.
